Published model iCR744: Heme synthesis
Organism: an organism that the file does not name
1 reaction and 1 gene.
The model file names no subsystems; reactions are grouped by the subsystem or pathway that their identifiers have in BiGG, VMH, KEGG or MetaCyc, so a group may be only a fragment of its pathway.

1. glutamate-1-semialdehyde aminotransferase (G1SATi)
   glu1sa => 5aop  (cytoplasm)
   Genes: Rfer_1369